Relations of Homo sapiens RPS27L in PhosphoSitePlus, through Pathway Commons

RPS27L has its phosphorylation controlled by CDK2 [PMID 18691976, 18847512, 19690332, 20068231, 20097925, 20562096 and 12 more].